# SLC10A1, solute carrier family 10 (sodium/bile acid cotransporter family), member 1 (Macaca mulatta)

Lipid-related gene in the LIPID MAPS Proteome Database (LMP014833). Gene ID 712925. UniProt F6YRK3.

Alternate names: solute carrier family 10 (sodium/bile acid cotransporter family), member 1;
Map Location: chromosome:7
KEGG pathways: Bile secretion
GO function: bile acid:sodium symporter activity (IEA)
GO component: integral component of membrane (IEA)
Domains: Bile acid:sodium symporter; Bile acid:sodium symporter/arsenical resistance protein Acr3